Organism: Homo sapiens

Subunits
Serine/arginine repetitive matrix protein 1 (SRRM1, UniProt Q8IYB3). Part of pre- and post-splicing multiprotein mRNP complexes. Involved in numerous pre-mRNA processing events. Promotes constitutive and exonic splicing enhancer (ESE)-dependent splicing activation by bridging together sequence-specific (SR family proteins, SFRS4, SFRS5 and TRA2B/SFRS10) and basal snRNP (SNRP70 and SNRPA1) factors of the spliceosome. Stimulates mRNA 3'-end cleavage independently of the formation of an exon junction complex. Binds both pre-mRNA and spliced mRNA 20-25 nt upstream of exon-exon junctions. Binds RNA and DNA with low sequence specificity and has similar preference for either double- or single-stranded nucleic acid substrates.
Serine/arginine repetitive matrix protein 2 (SRRM2, UniProt Q9UQ35). Involved in pre-mRNA splicing. May function at or prior to the first catalytic step of splicing at the catalytic center of the spliceosome. May do so by stabilizing the catalytic center or the position of the RNA substrate (By similarity). Binds to RNA.

Enzyme or complex: SRm160-SRm300 complex